MNXR193077: reaction in the MetaNetX namespace

Reaction: CO2 (MNXM13) + 3-(trifluoromethyl)aniline (MNXM499329) + dimethylamine (MNXM796) = H(+) (MNXM1) + fluometuron (MNXM53575) + H2O (WATER)
Mass and charge balanced.
Compounds:
- CO2 (MNXM13; chebi:16526), CO2, charge 0, SMILES O=C=O
- 3-(trifluoromethyl)aniline (MNXM499329; metacycM:CPD-23281), C7H6F3N, charge 0, SMILES NC1=CC(C(F)(F)F)=CC=C1
- dimethylamine (MNXM796; chebi:58040), C2H8N, charge 1, SMILES C[NH2+]C
- H(+) (MNXM1; mnx:PROTON), H, charge 1, SMILES [H+]
- fluometuron (MNXM53575; chebi:82012), C10H11F3N2O, charge 0, SMILES CN(C)C(=O)NC1=CC=CC(C(F)(F)F)=C1
- H2O (WATER; mnx:WATER), H2O, charge 0, SMILES [H]O[H]
EC numbers: 3.5.1.M21

The same reaction in each source database:
- MetaCyc RXN-21369: fluometuron + H2O + H+ => dimethylamine + CO2 + 3-(trifluoromethyl)aniline
